Phosphatidylserine (Saccharomyces cerevisiae): relations recorded in KEGG
These relations were computed from reaction records, so a cited paper may support only one of the underlying steps.

Phosphatidylserine is produced from 1-acyl-sn-glycero-3-phosphoserine; acyl-CoA.